Relations of Homo sapiens SLC6A4 in Recon X, through Pathway Commons
Pathway Commons derived these pairs by rule from the database's reactions. Any PMIDs belong to those reactions, and may not test the pair.

SLC6A4 catalyses a step that follows the step catalysed by ATP1A1 [PMID 2430951, 2477373, 2559024, 2838329, 7681602, 8798450 and 14 more]; ATP1A2 [PMID 2430951, 2477373, 2559024, 2838329, 7681602, 8798450 and 14 more]; ATP1A3 [PMID 2430951, 2477373, 2559024, 2838329, 7681602, 8798450 and 14 more]; ATP1A4 [PMID 2430951, 2477373, 2559024, 2838329, 7681602, 8798450 and 14 more]; ATP1B1 [PMID 2430951, 2477373, 2559024, 2838329, 7681602, 8798450 and 14 more]; ATP1B2 [PMID 2430951, 2477373, 2559024, 2838329, 7681602, 8798450 and 14 more]; ATP1B3 [PMID 2430951, 2477373, 2559024, 2838329, 7681602, 8798450 and 14 more]; ATP1B4 [PMID 8833915, 9159180, 10456317, 12719981]; ATP4A [PMID 2160952, 7900835, 12719981]; ATP4B [PMID 2160952, 7900835, 12719981]; CLTRN [PMID 12719981, 15632147, 18195088, 18400692, 19184091, 19657969]; RRM1 [PMID 1324004, 2206910, 12719981, 14722772, 15166008, 16956961 and 2 more]; RRM2 [PMID 1324004, 2206910, 12719981, 14722772, 15166008, 16956961 and 2 more]; RRM2B [PMID 1324004, 2206910, 12719981, 14722772, 15166008, 16956961 and 2 more]; SLC10A2 [PMID 6469982, 7592981, 8132774, 9109432, 12719981, 12851823 and 1 more]; SLC12A1 [PMID 7629105, 8640224, 10617769, 12657561, 12719981, 12739168]; SLC12A3 [PMID 8528245, 8670281, 8812482, 12719981, 12739168]; SLC12A4 [PMID 7681602, 8663127, 10187864, 10347194, 10600773, 12106695 and 7 more]; SLC12A5 [PMID 7681602, 8663127, 10187864, 10347194, 10600773, 12106695 and 7 more]; SLC12A6 [PMID 7681602, 8663127, 10187864, 10347194, 10600773, 12106695 and 7 more]; SLC12A7 [PMID 7681602, 8663127, 10187864, 10347194, 10600773, 12106695 and 7 more]; SLC13A1 [PMID 10811962, 11161786, 12719981]; SLC13A2 [PMID 8946005, 8967342, 12177002, 12445824, 12719981]; SLC13A3 [PMID 10099705, 10794676, 12719981]; SLC13A4 [PMID 10535998, 12719981, 15607730].
SLC6A4 catalyses a step that follows the step catalysed by SLC13A5 [PMID 8946005, 8967342, 12177002, 12445824, 12719981]; SLC17A1 [PMID 8815811, 12719981, 12750889, 12759754, 12811560]; SLC17A2 [PMID 8815811, 12719981, 12750889, 12759754, 12811560]; SLC17A3 [PMID 8815811, 12719981, 12750889, 12759754, 12811560]; SLC17A4 [PMID 8815811, 12719981, 12750889, 12759754, 12811560]; SLC1A1 [PMID 12719981, 14530974]; SLC1A2 [PMID 12719981, 14530974]; SLC1A4 [PMID 11824937, 12719981, 14502423, 14530974]; SLC1A5 [PMID 12719981, 14530974]; SLC1A6 [PMID 12719981, 14530974]; SLC1A7 [PMID 12719981, 14530974]; SLC20A1 [PMID 8815811, 12719981, 12750889, 12759754, 12811560]; SLC22A1 [PMID 12719981, 12883891]; SLC22A2 [PMID 12719981, 12883891]; SLC22A5 [PMID 10747860, 10891391, 10930503, 11133652, 11325958, 12719981 and 1 more]; SLC23A1 [PMID 10471399, 10556483, 10556521, 10631088, 11396616, 12719981 and 3 more]; SLC24A2 [PMID 9478004, 10484410, 10662833, 11294880, 12379639, 12719981 and 1 more]; SLC24A3 [PMID 9478004, 10484410, 10662833, 11294880, 12379639, 12719981 and 1 more]; SLC25A20 [PMID 10823827, 12719981]; SLC27A2 [PMID 10479480, 12719981, 12856180, 15522816]; SLC27A3 [PMID 9878842, 12719981, 12856180, 15522816]; SLC27A4 [PMID 9878842, 12719981, 12856180, 15522816]; SLC27A5 [PMID 10479480, 12719981, 12856180, 15522816]; SLC28A2 [PMID 12719981, 12856181]; SLC28A3 [PMID 12719981, 12856181].
SLC6A4 catalyses a step that follows the step catalysed by SLC34A2 [PMID 8815811, 12719981, 12750889, 12759754, 12811560]; SLC34A3 [PMID 8815811, 12719981, 12750889, 12759754, 12811560]; SLC38A1 [PMID 1348489, 1376926, 7534987, 8954799, 10391915, 10747860 and 10 more]; SLC38A2 [PMID 1348489, 7534987, 8954799, 10747860, 10891391, 10930503 and 8 more]; SLC38A3 [PMID 10823827, 12719981, 12845534, 18195088]; SLC38A4 [PMID 1348489, 1376926, 7534987, 8954799, 10391915, 10747860 and 10 more]; SLC38A5 [PMID 10823827, 12719981, 12845534, 18195088]; SLC3A1 [PMID 12719981, 14770310]; SLC3A2 [PMID 1348489, 1376926, 7534987, 8954799, 10391915, 10891391 and 10 more]; SLC4A10 [PMID 7681602, 10362779, 12719981, 14722772, 17506858, 17726476 and 1 more]; SLC4A7 [PMID 7681602, 9235899, 9651366, 10347222, 10362779, 10545938 and 10 more]; SLC4A8 [PMID 7681602, 10362779, 12719981, 14722772, 17506858, 17726476 and 1 more]; SLC5A1 [PMID 1372904, 2490366, 7537337, 7789985, 8063771, 8559252 and 11 more]; SLC5A10 [PMID 1372904, 1415574, 7537337, 7789985, 8282810, 11133510 and 4 more]; SLC5A11 [PMID 1372904, 7537337, 7789985, 12039040, 12133831, 12719981 and 2 more]; SLC5A12 [PMID 1372904, 1415574, 7537337, 7789985, 8282810, 11133510 and 4 more]; SLC5A2 [PMID 1372904, 1415574, 7537337, 7789985, 8282810, 11133510 and 4 more]; SLC5A3 [PMID 1372904, 1415574, 2490366, 7537337, 7789985, 8063771 and 15 more]; SLC5A5 [PMID 1372904, 2490366, 7537337, 7789985, 8063771, 8559252 and 9 more]; SLC5A7 [PMID 11027560, 11068039, 12675135, 12719981]; SLC5A9 [PMID 1372904, 1415574, 7537337, 7789985, 8282810, 11133510 and 5 more]; SLC6A1 [PMID 12719981]; SLC6A11 [PMID 12719981]; SLC6A12 [PMID 12719981]; SLC6A13 [PMID 12719981].
SLC6A4 catalyses a step that follows the step catalysed by SLC6A14 [PMID 1348489, 1376926, 7534987, 8954799, 10391915, 10747860 and 12 more]; SLC6A2 [PMID 12719981]; SLC6A20 [PMID 12719981, 15632147, 18195088, 18400692, 19184091, 19657969]; SLC6A3 [PMID 12719981]; SLC6A5 [PMID 12719981]; SLC6A6 [PMID 1324004, 2206910, 8010975, 12719981, 15166008, 16956961 and 2 more]; SLC6A7 [PMID 12719981]; SLC6A8 [PMID 12719981]; SLC7A1 [PMID 1348489, 1376926, 7534987, 8954799, 10391915, 10747860 and 10 more]; SLC7A2 [PMID 1348489, 1376926, 7534987, 8954799, 10391915, 10747860 and 10 more]; SLC7A3 [PMID 1348489, 1376926, 7534987, 8954799, 10391915, 10747860 and 10 more]; SLC7A5 [PMID 12719981, 14770309, 14770310]; SLC7A6 [PMID 11546643, 12719981, 14770309, 14770310, 18195088]; SLC7A7 [PMID 11546643, 12719981, 14770310, 18195088]; SLC7A9 [PMID 12719981, 12811560]; SLC8A2 [PMID 2484986, 12406570, 12719981]; SLC9A1 [PMID 2536298, 2581505, 7631746, 7759094, 8199403, 8595899 and 4 more]; SLC9A2 [PMID 2536298, 2581505, 7631746, 7759094, 8199403, 8595899 and 4 more]; SLC9A3 [PMID 2536298, 2581505, 7631746, 7759094, 8199403, 8595899 and 4 more]; SLC9A4 [PMID 2536298, 2581505, 7631746, 7759094, 8199403, 8595899 and 4 more]; SLC9A7 [PMID 11279194, 12719981, 15522866]; SLC9A8 [PMID 11279194, 12719981, 15522866].
SLC6A4 catalyses a step that precedes the step catalysed by AANAT [PMID 7681602, 8661026, 10722724, 12719981, 17506858, 17726476]; AOC2 [PMID 8920635, 9653080, 11134050, 12719981, 15035803]; AOC3 [PMID 8920635, 9653080, 11134050, 12719981, 15035803]; ATP1A1 [PMID 2430951, 2477373, 2559024, 2838329, 7681602, 8798450 and 14 more]; ATP1A2 [PMID 2430951, 2477373, 2559024, 2838329, 7681602, 8798450 and 14 more]; ATP1A3 [PMID 2430951, 2477373, 2559024, 2838329, 7681602, 8798450 and 14 more]; ATP1A4 [PMID 2430951, 2477373, 2559024, 2838329, 7681602, 8798450 and 14 more]; ATP1B1 [PMID 2430951, 2477373, 2559024, 2838329, 7681602, 8798450 and 14 more]; ATP1B2 [PMID 2430951, 2477373, 2559024, 2838329, 7681602, 8798450 and 14 more]; ATP1B3 [PMID 2430951, 2477373, 2559024, 2838329, 7681602, 8798450 and 14 more]; ATP1B4 [PMID 8833915, 9159180, 10456317, 12719981]; ATP4A [PMID 2160952, 7900835, 12719981]; ATP4B [PMID 2160952, 7900835, 12719981]; CLTRN [PMID 12719981, 15632147, 18195088, 18400692, 19184091, 19657969]; IDO1 [PMID 1061163, 12719981]; INMT [PMID 12719981]; MAOA [PMID 2764901, 6408492, 7681602, 8211186, 8920635, 9653080 and 6 more]; MAOB [PMID 8920635, 9653080, 11134050, 12719981, 15035803]; RRM1 [PMID 1324004, 2206910, 12719981, 14722772, 15166008, 16956961 and 2 more]; RRM2 [PMID 1324004, 2206910, 12719981, 14722772, 15166008, 16956961 and 2 more]; RRM2B [PMID 1324004, 2206910, 12719981, 14722772, 15166008, 16956961 and 2 more]; SLC10A2 [PMID 6469982, 7592981, 8132774, 9109432, 12719981, 12851823 and 1 more]; SLC12A1 [PMID 7629105, 8640224, 10617769, 12657561, 12719981, 12739168]; SLC12A3 [PMID 8528245, 8670281, 8812482, 12719981, 12739168]; SLC12A4 [PMID 7681602, 8663127, 10187864, 10347194, 10600773, 12106695 and 7 more].
SLC6A4 catalyses a step that precedes the step catalysed by SLC12A5 [PMID 7681602, 8663127, 10187864, 10347194, 10600773, 12106695 and 7 more]; SLC12A6 [PMID 7681602, 8663127, 10187864, 10347194, 10600773, 12106695 and 8 more]; SLC12A7 [PMID 7681602, 8663127, 10187864, 10347194, 10600773, 12106695 and 7 more]; SLC13A1 [PMID 10811962, 11161786, 12719981]; SLC13A2 [PMID 8946005, 8967342, 12177002, 12445824, 12719981]; SLC13A3 [PMID 10099705, 10794676, 12719981]; SLC13A4 [PMID 10535998, 12719981, 15607730]; SLC13A5 [PMID 8946005, 8967342, 12177002, 12445824, 12719981]; SLC17A1 [PMID 8815811, 12719981, 12750889, 12759754, 12811560]; SLC17A2 [PMID 8815811, 12719981, 12750889, 12759754, 12811560]; SLC17A3 [PMID 7681602, 8815811, 12719981, 12750889, 12759754, 12811560 and 3 more]; SLC17A4 [PMID 8815811, 12719981, 12750889, 12759754, 12811560]; SLC1A1 [PMID 12719981, 14530974]; SLC1A2 [PMID 12719981, 14530974]; SLC1A4 [PMID 11824937, 12719981, 14502423, 14530974]; SLC1A5 [PMID 12719981, 14530974]; SLC1A6 [PMID 12719981, 14530974]; SLC1A7 [PMID 12719981, 14530974]; SLC20A1 [PMID 8815811, 12719981, 12750889, 12759754, 12811560]; SLC22A1 [PMID 12719981, 12883891]; SLC22A2 [PMID 12719981, 12883891]; SLC22A5 [PMID 10747860, 10891391, 10930503, 11133652, 11325958, 12719981 and 1 more]; SLC23A1 [PMID 10471399, 10556483, 10556521, 10631088, 11396616, 12719981 and 3 more]; SLC24A2 [PMID 9478004, 10484410, 10662833, 11294880, 12379639, 12719981 and 1 more]; SLC24A3 [PMID 9478004, 10484410, 10662833, 11294880, 12379639, 12719981 and 1 more].
SLC6A4 catalyses a step that precedes the step catalysed by SLC25A20 [PMID 10823827, 12719981]; SLC27A2 [PMID 10479480, 12719981, 12856180, 15522816]; SLC27A3 [PMID 9878842, 12719981, 12856180, 15522816]; SLC27A4 [PMID 9878842, 12719981, 12856180, 15522816]; SLC27A5 [PMID 10479480, 12719981, 12856180, 15522816]; SLC28A2 [PMID 12719981, 12856181]; SLC28A3 [PMID 12719981, 12856181]; SLC34A2 [PMID 8815811, 12719981, 12750889, 12759754, 12811560]; SLC34A3 [PMID 8815811, 12719981, 12750889, 12759754, 12811560]; SLC38A1 [PMID 1348489, 1376926, 7534987, 8954799, 10391915, 10747860 and 10 more]; SLC38A2 [PMID 1348489, 7534987, 8954799, 10747860, 10891391, 10930503 and 8 more]; SLC38A3 [PMID 10823827, 12719981, 12845534, 18195088]; SLC38A4 [PMID 1348489, 1376926, 7534987, 8954799, 10391915, 10747860 and 10 more]; SLC38A5 [PMID 10823827, 12719981, 12845534, 18195088]; SLC3A1 [PMID 12719981, 14770310]; SLC3A2 [PMID 1348489, 1376926, 7534987, 8954799, 10391915, 10891391 and 10 more]; SLC4A10 [PMID 7681602, 10362779, 12719981, 14722772, 17506858, 17726476 and 1 more]; SLC4A7 [PMID 7681602, 9235899, 9651366, 10347222, 10362779, 10545938 and 10 more]; SLC4A8 [PMID 7681602, 10362779, 12719981, 14722772, 17506858, 17726476 and 1 more]; SLC5A1 [PMID 1372904, 2490366, 7537337, 7789985, 8063771, 8559252 and 11 more]; SLC5A10 [PMID 1372904, 1415574, 7537337, 7789985, 8282810, 11133510 and 4 more]; SLC5A11 [PMID 1372904, 7537337, 7789985, 12039040, 12133831, 12719981 and 2 more]; SLC5A12 [PMID 1372904, 1415574, 7537337, 7789985, 8282810, 11133510 and 4 more]; SLC5A2 [PMID 1372904, 1415574, 7537337, 7789985, 8282810, 11133510 and 4 more]; SLC5A3 [PMID 1372904, 1415574, 2490366, 7537337, 7789985, 8063771 and 15 more].
SLC6A4 catalyses a step that precedes the step catalysed by SLC5A5 [PMID 1372904, 2490366, 7537337, 7789985, 8063771, 8559252 and 9 more]; SLC5A7 [PMID 11027560, 11068039, 12675135, 12719981]; SLC5A9 [PMID 1372904, 1415574, 7537337, 7789985, 8282810, 11133510 and 5 more]; SLC6A1 [PMID 12719981]; SLC6A11 [PMID 12719981]; SLC6A12 [PMID 12719981]; SLC6A13 [PMID 12719981]; SLC6A14 [PMID 1348489, 1376926, 7534987, 8954799, 10391915, 10747860 and 12 more]; SLC6A2 [PMID 12719981]; SLC6A20 [PMID 12719981, 15632147, 18195088, 18400692, 19184091, 19657969]; SLC6A3 [PMID 12719981, 17203304, 17250655]; SLC6A5 [PMID 12719981]; SLC6A6 [PMID 1324004, 2206910, 8010975, 12719981, 15166008, 16956961 and 2 more]; SLC6A7 [PMID 12719981]; SLC6A8 [PMID 12719981]; SLC7A1 [PMID 1348489, 1376926, 7534987, 8954799, 10391915, 10747860 and 10 more]; SLC7A2 [PMID 1348489, 1376926, 7534987, 8954799, 10391915, 10747860 and 10 more]; SLC7A3 [PMID 1348489, 1376926, 7534987, 8954799, 10391915, 10747860 and 10 more]; SLC7A5 [PMID 12719981, 14770309, 14770310]; SLC7A6 [PMID 11546643, 12719981, 14770309, 14770310, 18195088]; SLC7A7 [PMID 11546643, 12719981, 14770310, 18195088]; SLC7A9 [PMID 12719981, 12811560]; SLC8A2 [PMID 2484986, 12406570, 12719981]; SLC9A1 [PMID 2536298, 2581505, 7631746, 7759094, 8199403, 8595899 and 4 more]; SLC9A2 [PMID 2536298, 2581505, 7631746, 7759094, 8199403, 8595899 and 4 more].
SLC6A4 catalyses a step that precedes the step catalysed by SLC9A3 [PMID 2536298, 2581505, 7631746, 7759094, 8199403, 8595899 and 4 more]; SLC9A4 [PMID 2536298, 2581505, 7631746, 7759094, 8199403, 8595899 and 4 more]; SLC9A7 [PMID 7681602, 11279194, 11940519, 12719981, 15522866, 17506858 and 1 more]; SLC9A8 [PMID 7681602, 11279194, 12719981, 15522866, 17506858, 17726476].
SLC6A4 controls transport of the chemical Sodium [PMID 12719981]; potassium(1+) [PMID 12719981]; serotonin(1+) [PMID 7681602, 12719981, 17506858, 17726476].